Aldehydes
organism not stated, Comparative Toxicogenomics Database, MeSH D000447

Interactions in context:
- ALDH1A1 protein results in increased oxidation of Aldehydes (PMID 23295229)
- [ALDH1A1 protein results in increased oxidation of Aldehydes] which results in increased chemical synthesis of Carboxylic Acids (PMID 23295229)
- [ALDH1L1 protein co-treated with NADP] results in increased oxidation of Aldehydes (PMID 23295222)
- GLO1 protein affects the metabolism of Aldehydes (PMID 11719831)
- HAGH protein affects the metabolism of Aldehydes (PMID 11719831)
- XDH protein results in increased oxidation of Aldehydes (PMID 9091892)
